EC 3.1.1.1: carboxylesterase (BRENDA) (part 8 of 22)
Reaction: a carboxylic ester + H2O = an alcohol + a carboxylate

Huddleston, S.; Yallop, C.A.; Charalambous, B.M. The identification and partial characterisation of a novel inducible extracellular thermostable esterase from the archaeon Sulfolobus shibatae. (1995), Biochem. Biophys. Res. Commun., 216, 495-500.
Organisms: Saccharolobus shibatae
Substrates and products: 4-nitrophenyl palmitate + H2O -> 4-nitrophenol + palmitate
Localisation: extracellular
Source tissue: culture medium
pH optimum: 6
pH range: 4-7 (pH 4.0: about 70% of maximal activity, pH 7.0: about 50% of maximal activity)
Temperature optimum: 90 °C
Temperature range: 70-100 °C (70°C: about 65% of maximal activity, 100°C: about 85% of maximal activity)
Thermal stability: 90 °C (a 60% transient increase in activity is detected when the enzyme is incubated at 90°C for between 10 and 25 min. The activity then rapidly returns to the original level, and is stable for 120 min); 100 °C (t1/2: 30 min. After 2 h 50% of the initial activity remains); 110 °C (t1/2: 30 min. After 2 h 50% of the initial activity remains); 120 °C (t1/2: 20 min. After 2 h 40% of the initial activity remains)

Orasmo, G.R.; Oliveira-Collet, S.A.; Lapenta, A.S.; de Fatima P. S. Machado, M. Biochemical and genetic polymorphisms for carboxylesterase and acetylesterase in grape clones of Vitis vinifera L. (Vitaceae) cultivars (2007), Biochem. Genet., 45, 663-670.
Organisms: Vitis vinifera
Protein: analysis of alpha- and beta-esterase polymorphisms in different cultivars. alpha-Carboxylesterase EST-3 is absent in 61.7% of vines
Source tissue: bud (of leaf); leaf (bud of)
Application: agriculture (analysis of alpha- and beta-esterase polymorphisms in different cultivars. alpha-Carboxylesterase EST-3 is absent in 61.7% of vines)

Sobek, H.; Görisch, H. Purification and characterization of a heat-stable esterase from the thermoacidophilic archaebacterium Sulfolobus acidocaldarius. (1988), Biochem. J., 250, 453-458.
Organisms: Sulfolobus acidocaldarius
Protein: Q7M529
Substrates and products: 4-nitrophenyl acetate + H2O -> 4-nitrophenol + acetate (8.8% of the activity with 4-nitrophenyl pentanoate); 4-nitrophenyl butanoate + H2O -> 4-nitrophenol + butanoate (83% of the activity with 4-nitrophenyl pentanoate); 4-nitrophenyl decanoate + H2O -> 4-nitrophenol + decanoate (1.8% of the activity with 4-nitrophenyl pentanoate); 4-nitrophenyl dodecanoate + H2O -> 4-nitrophenol + dodecanoate (0.8% of the activity with 4-nitrophenyl pentanoate); 4-nitrophenyl hexanoate + H2O -> 4-nitrophenol + hexanoate (75.4% of the activity with 4-nitrophenyl pentanoate); 4-nitrophenyl octanoate + H2O -> 4-nitrophenol + octanoate (11.5% of the activity with 4-nitrophenyl pentanoate); 4-nitrophenyl pentanoate + H2O -> 4-nitrophenol + pentanoate; 4-nitrophenyl propionate + H2O -> 4-nitrophenol + propionate (18% of the activity with 4-nitrophenyl pentanoate); ethyl valerate + H2O -> ethanol + valeric acid; hexyl valerate + H2O -> hexanol + valeric acid; no hydrolysis of triolein and ethyl acetate; pentyl acetate + H2O -> pentanol + acetate; pentyl valerate + H2O -> pentanol + valeric acid (not hydrolysed in the absence of Triton X-100); triacetin + H2O -> ?; tributyrin + H2O -> ?
Inhibitors (-): eserine (10 mM, 19% inhibition); paraoxon (0.01 mM, complete inhibition); phenylmethanesulfonyl fluoride (0.1 mM, complete inhibition)
KM: 0.01036 mM for 4-nitrophenyl hexanoate (pH 8.0, 25°C); 0.0215 mM for 4-nitrophenyl acetate (pH 8.0, 25°C); 0.0338 mM for 4-nitrophenyl propionate (pH 8.0, 25°C); 0.0606 mM for 4-nitrophenyl octanoate (pH 8.0, 25°C); 0.1287 mM for 4-nitrophenyl butanoate (pH 8.0, 25°C); 0.1517 mM for 4-nitrophenyl pentanoate (pH 8.0, 25°C)
Specific activity: 158 µmol/min/mg
Subunits: tetramer (4 * 32000, SDS-PAGE)
Molecular weight: 32000 Da (4 * 32000, SDS-PAGE); 117000 Da (meniscus depletion sedimentation equilibrium in the analytical ultracentrifuge)
pH optimum: 7.5-8.5
pI: 4.9 (isoelectric focusing)
Thermal stability: 80 °C (1 h, stable); 90 °C (1 h, 8% loss of activity); 100 °C (1 h, 50% loss of activity)
Crystal structure: hanging-drop vapour diffusion method

Sobek, H.; G๖risch, H. Further kinetic and molecular characterization of an extremely heat-stable carboxylesterase from the thermoacidophilic archaebacterium Sulfolobus acidocaldarius. (1989), Biochem. J., 261, 993-998.
Organisms: Sulfolobus acidocaldarius
Protein: Q7M529 (fragment)
Substrates and products: 4-nitrophenyl acetate + H2O -> 4-nitrophenol + acetate; esterase-catalysed transesterification of p-nitrophenyl acetate by reaction with alcohol as nucleophile. The enzyme catalyses an acyl-group transfer with triacetin as acyl donor and aniline as acyl acceptor
Inhibitors (-): butan-1-ol (27 mM, complete inhibition); Diethyl p-nitrophenyl phosphate; propan-1-ol; propan-2-ol (weaker effect than propan-1-ol)

Ross, M.K.; Borazjani, A.; Edwards, C.C.; Potter, P.M. Hydrolytic metabolism of pyrethroids by human and other mammalian carboxylesterases (2006), Biochem. Pharmacol., 71, 657-669.
Organisms: Homo sapiens, Oryctolagus cuniculus, Rattus norvegicus
Protein: isoforms hCE1 and hCE2 [Homo sapiens]; hydrolases A and B [Rattus norvegicus]
Substrates and products: (1R)-bioresmethrin + H2O -> ? [Oryctolagus cuniculus]; (1R)-bioresmethrin + H2O -> ? (substrate for isoform hCE1, not for hCE2) [Homo sapiens]; (1RS)-cis-permethrin + H2O -> cis-dichlorochrysamthemic acid + 3-phenoxybenzyl alcohol [Rattus norvegicus, Oryctolagus cuniculus]; (1RS)-cis-permethrin + H2O -> cis-dichlorochrysamthemic acid + 3-phenoxybenzyl alcohol (isoforms hCE1 and hCE2 hydrolyze trans-permethrin 8- and 28fold more efficiently than cis-permethrin, resp.) [Homo sapiens]; (1RS)-trans-permethrin + H2O -> trans-dichlorochrysamthemic acid + 3-phenoxybenzyl alcohol [Rattus norvegicus, Oryctolagus cuniculus]; (1RS)-trans-permethrin + H2O -> trans-dichlorochrysamthemic acid + 3-phenoxybenzyl alcohol (isoforms hCE1 and hCE2 hydrolyze trans-permethrin 8- and 28fold more efficiently than cis-permethrin, resp.) [Homo sapiens]; 4-nitrophenyl acetate + H2O -> 4-nitrophenol + acetate [Homo sapiens, Oryctolagus cuniculus]; 4-nitrophenyl butanoate + H2O -> 4-nitrophenol + butanoate [Homo sapiens, Oryctolagus cuniculus]; 4-nitrophenyl valerate + H2O -> 4-nitrophenol + valerate [Homo sapiens, Oryctolagus cuniculus]; bioresmethrin + H2O -> ? [Homo sapiens, Oryctolagus cuniculus]
Inhibitors (-): 2-chloro-3,4-dimethoxybenzil (blocks hydrolysis of trans-permethrin by isoform hCE2 36 times more efficiently than hCE1) [Homo sapiens, Oryctolagus cuniculus, Rattus norvegicus]
KM: 0.00672 mM for bioresmethrin (isoform hCE1, pH 7.4, 37°C) [Homo sapiens]; 0.00757 mM for (1RS)-trans-permethrin (isoform hCE2, pH 7.4, 37°C) [Homo sapiens]; 0.0086 mM for (1RS)-cis-permethrin (isoform hCE2, pH 7.4, 37°C) [Homo sapiens]; 0.0098 mM for (1RS)-trans-permethrin (isoform hCE1, pH 7.4, 37°C) [Homo sapiens]; 0.0238 mM for (1RS)-cis-permethrin (isoform hCE1, pH 7.4, 37°C) [Homo sapiens]; 1.93 mM for (1RS)-cis-permethrin (hydrolase A, pH 7.4, 37°C) [Rattus norvegicus]; 1.96 mM for (1RS)-trans-permethrin (pH 7.4, 37°C) [Oryctolagus cuniculus]; 4.96 mM for (1RS)-cis-permethrin (hydrolase B, pH 7.4, 37°C) [Rattus norvegicus]; 6.74 mM for (1RS)-trans-permethrin (hydrolase A, pH 7.4, 37°C) [Rattus norvegicus]; 9.8 mM for (1RS)-trans-permethrin (hydrolase B, pH 7.4, 37°C) [Rattus norvegicus]; 16.7 mM for (1RS)-cis-permethrin (pH 7.4, 37°C) [Oryctolagus cuniculus]; 25.75 mM for bioresmethrin (pH 7.4, 37°C) [Oryctolagus cuniculus]
kcat: 0.0008 s-1 for (1RS)-trans-permethrin (isoform hCE2, pH 7.4, 37°C) [Homo sapiens]; 0.0028 s-1 for (1RS)-trans-permethrin (isoform hCE1, pH 7.4, 37°C) [Homo sapiens]; 0.004 s-1 for (1RS)-cis-permethrin (hydrolase A, pH 7.4, 37°C) [Rattus norvegicus]; 0.0053 s-1 for (1RS)-cis-permethrin (hydrolase B, pH 7.4, 37°C) [Rattus norvegicus]; 0.016 s-1 for (1RS)-trans-permethrin (pH 7.4, 37°C) [Oryctolagus cuniculus]; 0.025 s-1 for (1RS)-trans-permethrin (hydrolase B, pH 7.4, 37°C) [Rattus norvegicus]; 0.028 s-1 for (1RS)-cis-permethrin (isoform hCE2, pH 7.4, 37°C) [Homo sapiens]; 0.034 s-1 for bioresmethrin (isoform hCE1, pH 7.4, 37°C) [Homo sapiens]; 0.036 s-1 for (1RS)-trans-permethrin (hydrolase A, pH 7.4, 37°C) [Rattus norvegicus]; 0.05 s-1 for (1RS)-cis-permethrin (pH 7.4, 37°C) [Oryctolagus cuniculus]; 0.056 s-1 for (1RS)-cis-permethrin (isoform hCE1, pH 7.4, 37°C) [Homo sapiens]; 0.11 s-1 for bioresmethrin (pH 7.4, 37°C) [Oryctolagus cuniculus]
Specific activity: 19.05 µmol/min/mg (isoform hCE2, substrate 4-nitrophenyl acetate, pH 7.4, 37°C) [Homo sapiens]; 36.14 µmol/min/mg (isoform hCE1, substrate 4-nitrophenyl acetate, pH 7.4, 37°C) [Homo sapiens]; 86.41 µmol/min/mg (substrate 4-nitrophenyl acetate, pH 7.4, 37°C) [Oryctolagus cuniculus]; 90.1 µmol/min/mg (isoform hCE2, substrate 4-nitrophenyl valerate, pH 7.4, 37°C) [Homo sapiens]; 113.2 µmol/min/mg (isoform hCE1, substrate 4-nitrophenyl valerate, pH 7.4, 37°C) [Homo sapiens]; 126 µmol/min/mg (substrate 4-nitrophenyl valerate, pH 7.4, 37°C) [Oryctolagus cuniculus]; 293.1 µmol/min/mg (isoform hCE1, substrate 4-nitrophenyl butanoate, pH 7.4, 37°C) [Homo sapiens]; 315.2 µmol/min/mg (isoform hCE2, substrate 4-nitrophenyl butanoate, pH 7.4, 37°C) [Homo sapiens]; 374 µmol/min/mg (substrate 4-nitrophenyl butanoate, pH 7.4, 37°C) [Oryctolagus cuniculus]

Ileperuma, N.R.; Marshall, S.D.; Squire, C.J.; Baker, H.M.; Oakeshott, J.G.; Russell, R.J.; Plummer, K.M.; Newcomb, R.D.; Baker, E.N. High-resolution crystal structure of plant carboxylesterase AeCXE1, from Actinidia eriantha, and its complex with a high-affinity inhibitor paraoxon (2007), Biochemistry, 46, 1851-1859.
Organisms: Actinidia eriantha
Protein: CXE1 (Q0ZPV7) (isoform CXE1)
Substrates and products: 4-methylumbelliferyl acetate + H2O -> 4-methylumbelliferol + acetate; 4-methylumbelliferyl butyrate + H2O -> 4-methylumbelliferol + butyrate; 4-methylumbelliferyl heptanoate + H2O -> 4-methylumbelliferol + heptanoate; 4-methylumbelliferyl laurate + H2O -> 4-methylumbelliferol + laurate; 4-methylumbelliferyl octanoate + H2O -> 4-methylumbelliferol + octanoate; 4-methylumbelliferyl palmitate + H2O -> 4-methylumbelliferol + palmitate; enzyme hydrolyzes a range of carboxylester substrates with acyl groups ranging from C2 to C16, with a preference for butyryl moieties
Inhibitors (-): dimethylchlorophosphate; paraoxon (binds covalently to the catalytic serine residue)
IC50: 0.0011 mM for paraoxon (pH 8.0, 25°C); 0.0092 mM for dimethylchlorophosphate (pH 8.0, 25°C)
KM: 0.000024 mM for 4-methylumbelliferyl palmitate (pH 8.0, 25°C); 0.000117 mM for 4-methylumbelliferyl laurate (pH 8.0, 25°C); 0.00634 mM for 4-methylumbelliferyl octanoate (pH 8.0, 25°C); 0.0167 mM for 4-methylumbelliferyl butanoate (pH 8.0, 25°C); 0.0191 mM for 4-methylumbelliferyl heptanoate (pH 8.0, 25°C); 0.0333 mM for 4-yethylumbelliferyl acetate (pH 8.0, 25°C)
kcat: 0.0018 s-1 for 4-methylumbelliferyl palmitate (pH 8.0, 25°C); 0.01 s-1 for 4-methylumbelliferyl laurate (pH 8.0, 25°C); 0.162 s-1 for 4-methylumbelliferyl octanoate (pH 8.0, 25°C); 1.61 s-1 for 4-yethylumbelliferyl acetate (pH 8.0, 25°C); 2 s-1 for 4-methylumbelliferyl heptanoate (pH 8.0, 25°C); 10.1 s-1 for 4-methylumbelliferyl butanoate (pH 8.0, 25°C)
Crystal structure: free enzyme and in complex with inhibitor paraoxon. Enzyme is a member of the alpha/beta hydrolase superfamily. Conserved catalytic triad residues are S169, D276, and H306, in the native structure, S169 has a three-carbon acyl adduct bound. Inhibitor paraoxon binds covalently to the catalytic serine resiude
Names used: CXE

Fleming, C.D.; Edwards, C.C.; Kirby, S.D.; Maxwell, D.M.; Potter, P.M.; Cerasoli, D.M.; Redinbo, M.R. Crystal structures of human carboxylesterase 1 in covalent complexes with the chemical warfare agents soman and tabun (2007), Biochemistry, 46, 5063-5071.
Organisms: Homo sapiens
Protein: CES1 (P23141) (isoform hCE1)
Inhibitors (-): soman (enzyme binds stereoselectively, (S)-stereoisomer of soman is preferred 10000fold over the (R)-isomer); Tabun
Crystal structure: covalent acyl-enzyme intermediate complexes of isoform hCE1 with inhibitors soman and tabun. Enzyme binds stereoselectively, (S)-stereoisomer of soman is preferred 10000fold over the (R)-isomer. Comparison with similar complexes of acetylcholinesterase

Pesaresi, A.; Lambda, D. Crystallization, X-ray diffraction analysis and phasing of carboxylesterase PA3859 from Pseudomonas aeruginosa (2008), Biochim. Biophys. Acta, 1752, 197-201.
Organisms: Pseudomonas aeruginosa
Crystal structure: two crystal forms, form I in space group P21, resoöution 2.9A, form II, space group P21212, 2.1 A resolution
Cloning: expression in Escherichia coli, N-terminal His-tag
Names used: PA3859

Park, Y.; Choi, S.Y.; Lee, H. A carboxylesterase from the thermoacidophilic archaeon Sulfolobus solfataricus P1; purification, characterization, and expression (2006), Biochim. Biophys. Acta, 1760, 820-828.
Organisms: Saccharolobus solfataricus, Saccharolobus solfataricus P1
Substrates and products: 4-nitrophenyl palmitate + H2O -> 4-nitrophenol + palmitate [Saccharolobus solfataricus, Saccharolobus solfataricus P1]
Inhibitors (-): enzyme retains 97% of activity after 60 min in 1 M urea. Not inhibitory: 1% Tween 20, 1% Lubrol [Saccharolobus solfataricus]; sodium dodecylsulfate (1%, 60 min at 30°C, 59% residual activity) [Saccharolobus solfataricus]; Triton X-100 (1%, 60 min at 30°C, 81% residual activity) [Saccharolobus solfataricus]; Tween 80 (1%, 60 min at 30°C, 76% residual activity) [Saccharolobus solfataricus]
Specific activity: 3975 µmol/min/mg (pH 7.0, 50°C) [Saccharolobus solfataricus]
Subunits: monomer (1 * 34000, SDS-PAGE, MALDI-TOF) [Saccharolobus solfataricus]
Molecular weight: 34000 Da (gel filtration) [Saccharolobus solfataricus]
pH optimum: 8 [Saccharolobus solfataricus]
Temperature optimum: 85 °C [Saccharolobus solfataricus]
Thermal stability: 80 °C (5 days, 41% residual activity) [Saccharolobus solfataricus]
Organic solvents: 2-propanol (40%, 60 min at 30°C, 91% residual activity) [Saccharolobus solfataricus]; Acetone (40%, 60 min at 30°C, 61% residual activity) [Saccharolobus solfataricus]; Ethanol (40%, 60 min at 30°C, 90% residual activity) [Saccharolobus solfataricus]; Methanol (40%, 60 min at 30°C, 86% residual activity) [Saccharolobus solfataricus]
Cloning: expression in Escherichia coli [Saccharolobus solfataricus]

Streit, T.M.; Borazjani, A.; Lentz, S.E.; Wierdl, M.; Potter, P.M.; Gwaltney, S.R.; Ross, M.K. Evaluation of the side door in carboxylesterase-mediated catalysis and inhibition (2008), Biol. Chem., 389, 149-162.
Organisms: Bacillus subtilis
Substrates and products: 4-methylumbelliferyl acetate + H2O -> 4-methylumbelliferone + acetate; 4-nitrophenyl valerate + H2O -> 4-nitrophenol + valerate; trans-permethrin + H2O -> (1S,3R)-3-(2,2-dichlorovinyl)-2,2-dimethylcyclopropanecarboxylic acid + (3-phenoxyphenyl)methanol
Inhibitors (-): methyl paraoxon; paraoxon
IC50: 0.0000008 mM for paraoxon (mutant L362D, 37°C, pH 7.4); 0.000001 mM for paraoxon (mutant L362A, 37°C, pH 7.4); 0.0000013 mM for paraoxon (wild-type, 37°C, pH 7.4); 0.0000031 mM for paraoxon (mutant L362R, 37°C, pH 7.4); 0.000018 mM for methyl paraoxon (mutant L362A, 37°C, pH 7.4); 0.000024 mM for methyl paraoxon (mutant L362D, 37°C, pH 7.4); 0.000081 mM for methyl paraoxon (wild-type, 37°C, pH 7.4); 0.00027 mM for methyl paraoxon (mutant L362R, 37°C, pH 7.4)
KM: 0.01 mM for trans-permethrin (mutant L362R, 37°C, pH 7.4); 0.013 mM for trans-permethrin (mutant L362A, 37°C, pH 7.4); 0.014 mM for trans-permethrin (mutant L362D, 37°C, pH 7.4); 0.014 mM for trans-permethrin (wild-type, 37°C, pH 7.4); 0.1 mM for 4-nitrophenyl valerate (mutant L362D, 37°C, pH 7.4); 0.15 mM for 4-nitrophenyl valerate (wild-type, 37°C, pH 7.4); 0.23 mM for 4-yethylumbelliferyl acetate (mutant L362D, 37°C, pH 7.4); 0.26 mM for 4-nitrophenyl valerate (mutant L362A, 37°C, pH 7.4); 0.29 mM for 4-yethylumbelliferyl acetate (wild-type, 37°C, pH 7.4); 0.36 mM for 4-nitrophenyl valerate (mutant L362R, 37°C, pH 7.4); 0.43 mM for 4-yethylumbelliferyl acetate (mutant L362A, 37°C, pH 7.4); 0.57 mM for 4-yethylumbelliferyl acetate (mutant L362R, 37°C, pH 7.4)
kcat: 0.5 s-1 for trans-permethrin (mutant L362R, 37°C, pH 7.4); 2.1 s-1 for trans-permethrin (mutant L362A, 37°C, pH 7.4); 2.2 s-1 for trans-permethrin (mutant L362E, 37°C, pH 7.4); 2.9 s-1 for trans-permethrin (wild-type, 37°C, pH 7.4); 57 s-1 for 4-yethylumbelliferyl acetate (mutant L362R, 37°C, pH 7.4); 69 s-1 for 4-nitrophenyl valerate (mutant L362R, 37°C, pH 7.4); 110 s-1 for 4-yethylumbelliferyl acetate (mutant L362E, 37°C, pH 7.4); 140 s-1 for 4-yethylumbelliferyl acetate (wild-type, 37°C, pH 7.4); 150 s-1 for 4-yethylumbelliferyl acetate (mutant L362A, 37°C, pH 7.4); 270 s-1 for 4-nitrophenyl valerate (mutant L362E, 37°C, pH 7.4); 300 s-1 for 4-nitrophenyl valerate (mutant L362A, 37°C, pH 7.4); 580 s-1 for 4-nitrophenyl valerate (wild-type, 37°C, pH 7.4)
Variants: L362A (more sensitive to inhibition by organophosphates than wild-type); L362D (more sensitive to inhibition by organophosphates than wild-type); L362E (similar to mutant L362D, some decrease in kcat and Km value compared to wild-type); L362R (22fold decrease in ratio kcat/Km value, mutant is less sensitive to organophosphates)
Subunits: monomer (1 * 60000, SDS-PAGE and MALDI-TOF)
Molecular weight: 60000 Da (PAGE)
Cloning: expression in Escherichia coli

Zhu, Q.G.; Hu, J.H.; Liu, J.Y.; Lu, S.W.; Liu, Y.X.; Wang, J. Stereoselective characteristics and mechanisms of epidermal carboxylesterase metabolism observed in HaCaT keratinocytes (2007), Biol. Pharm. Bull., 30, 532-536.
Organisms: Homo sapiens
Substrates and products: ketoprofen ethyl ester + H2O -> R-ketoprofen + ethanol (product: R-isomer is main product of keratinocyte enzyme)
Inhibitors (-): 2-chloro-3,4-dimethoxybenzil
Source tissue: HaCaT cell (keratinocyte, high abundance of isoform hCE2, but not hCE1); L-02 cell (hepatocyte, high abundance of isoforms hCE1 and hCE2)

Hicks, L.D.; Hyatt, J.L.; Moak, T.; Edwards, C.C.; Tsurkan, L.; Wierdl, M.; Ferreira, A.M.; Wadkins, R.M.; Potter, P.M. Analysis of the inhibition of mammalian carboxylesterases by novel fluorobenzoins and fluorobenzils (2007), Bioorg. Med. Chem., 15, 3801-3817.
Organisms: Homo sapiens, Oryctolagus cuniculus
Protein: CES2 (O00748), CES1 (P23141) (CES2 (O00748): isoform hCE2; CES1 (P23141): isoform hCE1) [Homo sapiens]; P12337 (isoform rCE1) [Oryctolagus cuniculus]
Substrates and products: 2-nitrophenyl acetate + H2O -> 2-nitrophenol + acetate [Homo sapiens, Oryctolagus cuniculus]
Inhibitors (-): 1,2-bis(2,3,4-trifluorophenyl)ethane-1,2-dione (comparison with inhibition of human isoform hCE1 and rabbit enzyme; comparison with inhibition of human isoform hCE2 and rabbit enzyme) [Homo sapiens]; 1,2-bis(2,3,4-trifluorophenyl)ethane-1,2-dione (comparison with inhibition of human isoforms hCE1 and hCE2) [Oryctolagus cuniculus]; 1,2-bis(2,3,5-trifluorophenyl)ethane-1,2-dione (comparison with inhibition of human isoform hCE1 and rabbit enzyme; comparison with inhibition of human isoform hCE2 and rabbit enzyme) [Homo sapiens]; 1,2-bis(2,3,5-trifluorophenyl)ethane-1,2-dione (comparison with inhibition of human isoforms hCE1 and hCE2) [Oryctolagus cuniculus]; 1,2-bis(2,3-difluorophenyl)ethane-1,2-dione (comparison with inhibition of human isoform hCE1 and rabbit enzyme; comparison with inhibition of human isoform hCE2 and rabbit enzyme) [Homo sapiens]; 1,2-bis(2,3-difluorophenyl)ethane-1,2-dione (comparison with inhibition of human isoforms hCE1 and hCE2) [Oryctolagus cuniculus]; 1,2-bis(2,5-difluorophenyl)-2-hydroxyethanone (comparison with inhibition of human isoform hCE1 and rabbit enzyme; comparison with inhibition of human isoform hCE2 and rabbit enzyme) [Homo sapiens]; 1,2-bis(2,5-difluorophenyl)-2-hydroxyethanone (comparison with inhibition of human isoforms hCE1 and hCE2) [Oryctolagus cuniculus]; 1,2-bis(2,6-difluorophenyl)-2-hydroxyethanone (comparison with inhibition of human isoform hCE1 and rabbit enzyme; comparison with inhibition of human isoform hCE2 and rabbit enzyme) [Homo sapiens]; 1,2-bis(2,6-difluorophenyl)-2-hydroxyethanone (comparison with inhibition of human isoforms hCE1 and hCE2) [Oryctolagus cuniculus]; 1,2-bis(3,5-difluorophenyl)-2-hydroxyethanone (comparison with inhibition of human isoform hCE1 and rabbit enzyme; comparison with inhibition of human isoform hCE2 and rabbit enzyme) [Homo sapiens]; 1,2-bis(3,5-difluorophenyl)-2-hydroxyethanone (comparison with inhibition of human isoforms hCE1 and hCE2) [Oryctolagus cuniculus]; 1,2-bis(3,5-difluorophenyl)ethane-1,2-dione (comparison with inhibition of human isoform hCE1 and rabbit enzyme; comparison with inhibition of human isoform hCE2 and rabbit enzyme) [Homo sapiens]; 1,2-bis(3,5-difluorophenyl)ethane-1,2-dione (comparison with inhibition of human isoforms hCE1 and hCE2) [Oryctolagus cuniculus]; 1,2-bis(4-fluorophenyl)ethane-1,2-dione (comparison with inhibition of human isoform hCE1 and rabbit enzyme; comparison with inhibition of human isoform hCE2 and rabbit enzyme) [Homo sapiens]; 1,2-bis(4-fluorophenyl)ethane-1,2-dione (comparison with inhibition of human isoforms hCE1 and hCE2) [Oryctolagus cuniculus]; 2-hydroxy-1,2-bis(2,3,4-trifluorophenyl)ethanone (comparison with inhibition of human isoform hCE1 and rabbit enzyme; comparison with inhibition of human isoform hCE2 and rabbit enzyme) [Homo sapiens]; 2-hydroxy-1,2-bis(2,3,4-trifluorophenyl)ethanone (comparison with inhibition of human isoforms hCE1 and hCE2) [Oryctolagus cuniculus]; 2-hydroxy-1,2-bis(2,3,5-trifluorophenyl)ethanone (comparison with inhibition of human isoform hCE1 and rabbit enzyme; comparison with inhibition of human isoform hCE2 and rabbit enzyme) [Homo sapiens]; 2-hydroxy-1,2-bis(2,3,5-trifluorophenyl)ethanone (comparison with inhibition of human isoforms hCE1 and hCE2) [Oryctolagus cuniculus]; benzil (comparison with inhibition of human isoform hCE1 and rabbit enzyme; comparison with inhibition of human isoform hCE2 and rabbit enzyme) [Homo sapiens]; benzil (comparison with inhibition of human isoforms hCE1 and hCE2) [Oryctolagus cuniculus]
Ki: 0.0000033 mM for 1,2-bis(2,3,4-trifluorophenyl)ethane-1,2-dione [Oryctolagus cuniculus]; 0.00000334 mM for 1,2-bis(2,3-difluorophenyl)ethane-1,2-dione [Oryctolagus cuniculus]; 0.00000498 mM for 1,2-bis(2,3-difluorophenyl)ethane-1,2-dione [Homo sapiens]; 0.0000083 mM for 2-hydroxy-1,2-bis(2,3,4-trifluorophenyl)ethanone [Oryctolagus cuniculus]; 0.0000136 mM for 1,2-bis(2,3,4-trifluorophenyl)ethane-1,2-dione [Homo sapiens]; 0.0000151 mM for benzil [Homo sapiens]; 0.0000184 mM for 1,2-bis(3,5-difluorophenyl)-2-hydroxyethanone [Oryctolagus cuniculus]; 0.0000228 mM for 1,2-bis(3,5-difluorophenyl)ethane-1,2-dione [Oryctolagus cuniculus]; 0.0000257 mM for 2-hydroxy-1,2-bis(2,3,4-trifluorophenyl)ethanone [Homo sapiens]; 0.0000259 mM for 1,2-bis(4-fluorophenyl)ethane-1,2-dione [Homo sapiens]; 0.000026 mM for 2-hydroxy-1,2-bis(2,3,4-trifluorophenyl)ethanone [Homo sapiens]; 0.0000289 mM for 1,2-bis(2,3,5-trifluorophenyl)ethane-1,2-dione [Oryctolagus cuniculus]; 0.0000306 mM for 1,2-bis(3,5-difluorophenyl)ethane-1,2-dione [Homo sapiens]; 0.0000317 mM for 2-hydroxy-1,2-bis(2,3,5-trifluorophenyl)ethanone [Oryctolagus cuniculus]; 0.0000319 mM for 1,2-bis(2,3,5-trifluorophenyl)ethane-1,2-dione [Homo sapiens]; 0.0000347 mM for 1,2-bis(2,3-difluorophenyl)ethane-1,2-dione [Homo sapiens]; 0.0000362 mM for 1,2-bis(4-fluorophenyl)ethane-1,2-dione [Oryctolagus cuniculus]; 0.0000451 mM for benzil [Homo sapiens]; 0.0000483 mM for 1,2-bis(2,5-difluorophenyl)-2-hydroxyethanone [Oryctolagus cuniculus]; 0.0000552 mM for 1,2-bis(2,5-difluorophenyl)-2-hydroxyethanone [Homo sapiens]; 0.0000618 mM for 1,2-bis(2,6-difluorophenyl)-2-hydroxyethanone [Oryctolagus cuniculus]; 0.000071 mM for 1,2-bis(3,5-difluorophenyl)-2-hydroxyethanone [Homo sapiens]; 0.0000913 mM for 1,2-bis(2,3,4-trifluorophenyl)ethane-1,2-dione [Homo sapiens]; 0.0000972 mM for 1,2-bis(3,5-difluorophenyl)ethane-1,2-dione [Homo sapiens]; 0.0000995 mM for 2-hydroxy-1,2-bis(2,3,5-trifluorophenyl)ethanone [Homo sapiens]; 0.0001 mM for 1,2-bis(4-fluorophenyl)ethane-1,2-dione [Homo sapiens]; 0.000103 mM for benzil [Oryctolagus cuniculus]; 0.00012 mM for 1,2-bis(2,6-difluorophenyl)-2-hydroxyethanone [Homo sapiens]; 0.00014 mM for 1,2-bis(2,3,5-trifluorophenyl)ethane-1,2-dione [Homo sapiens]; 0.00017 mM for 1,2-bis(3,5-difluorophenyl)-2-hydroxyethanone [Homo sapiens]; 0.00019 mM for 1,2-bis(2,6-difluorophenyl)-2-hydroxyethanone [Homo sapiens]; 0.00023 mM for 1,2-bis(2,5-difluorophenyl)-2-hydroxyethanone [Homo sapiens]; 0.000665 mM for 2-hydroxy-1,2-bis(2,3,5-trifluorophenyl)ethanone [Homo sapiens]
Source tissue: liver [Homo sapiens, Oryctolagus cuniculus]
Cloning: expression in Sf9 cell [Homo sapiens, Oryctolagus cuniculus]

Schmidt, M.; Henke, E.; Heinze, B.; Kourist, R.; Hidalgo, A.; Bornscheuer, U.T. A versatile esterase from Bacillus subtilis: cloning, expression, characterization, and its application in biocatalysis (2007), Biotechnol. J., 2, 249-253.
Organisms: Bacillus subtilis
Protein: pnbA (P37967) (isoform BS2, enzyme additionally shows amidase activity)
Substrates and products: 2-phenyl-3-butyn-2-yl acetate -> 2-phenyl-3-butyn-2-ol + acetate; 3-methyl-1-pentyn-3-yl acetate + H2O -> 3-methyl-1-pentyn-3-ol + acetate; linalyl acetate + H2O -> linalool + acetate; enzyme activity against tertiary alcohol esters is about 1000fold lower compared with secondary and primary alcohol esters. The enantioselectivity towards esters of tertiary alcohols is very low; p-nitrophenol butanoate + H2O -> p-nitrophenol + butanoate; p-nitrophenyl acetate + H2O -> p-nitrophenol + acetate; t-butyl acetate + H2O -> t-butanol + acetate; t-butyl-gamma-(t-butoxycarbonylamino)-butyrate + H2O -> ? (product: effective removal of t-butyl protecting group in organic synthesis)
KM: 119 mM for p-nitrophenyl acetate (pH 7.4)
Variants: G105A (6fold increase in enantioselectivity against substrate (RS)-2-phenyl-3-butyn-2-yl acetate)
pH optimum: 8-9
pH range: 10 (completely inactive above)
Temperature range: 50 °C (active up to)
Thermal stability: 40 °C (stable for at least 16 h)
Storage: -20°C, stable for at least 2 weeks; -80°C, stable for at least 2 weeks
Cloning: expression in Escherichia coli
Application: synthesis (effective removal of t-butyl protecting group in organic synthesis)

Byun, J.; Rhee, J.; Kim, N.D.; Yoon, J.; Kim, D.; Koh, E.; Oh, J.; Cho, H. Crystal structure of hyperthermophilic esterase EstE1 and the relationship between its dimerization and thermostability properties (2007), BMC Struct. Biol., 7, 2007.
Organisms: unidentified
Protein: isoform EstE1, organism isolated from a thermal environmental sample
Subunits: dimer (crystallization data)
Crystal structure: at 2.1 A resolution. Enzyme exhibits a classical alpha/beta hydrolase fold with a central parallel-stranded beta sheet surrounded by alpha helices on both sides. The catalytic motif is formed by residues S154, D251, and H281. Enzyme forms a dimer via hydrophobic interactions through residues V274 and F276 on the beta strand off each monomer, and via salt bridges

Wierdl, M.; Tsurkan, L.; Hyatt, J.L.; Edwards, C.C.; Hatfield, M.J.; Morton, C.L.; Houghton, P.J.; Danks, M.K.; Redinbo, M.R.; Potter, P.M. An improved human carboxylesterase for enzyme/prodrug therapy with CPT-11 (2008), Cancer Gene Ther., 15, 183-192.
Organisms: Homo sapiens, Oryctolagus cuniculus
Protein: CES1 (P23141) (isoform hCE1) [Homo sapiens]; P12337 [Oryctolagus cuniculus]
Substrates and products: irinotecan + H2O -> 7-ethyl-10-hydroxycampothecin + 1,4'-bipiperidine-1'-carboxylic acid (antitumor prodrug, poor substrate) [Homo sapiens, Oryctolagus cuniculus]
KM: 0.0062 mM for irinotecan (ratio kcat/Km is 180 per min and mM) [Oryctolagus cuniculus]; 0.00625 mM for irinotecan (mutant hCE1m6, ratio kcat/Km is 19.8 per min and mM) [Homo sapiens]; 0.0828 mM for irinotecan (wild-type, ratio kcat/Km is 0.28 per min and mM) [Homo sapiens]
Source tissue: liver [Homo sapiens, Oryctolagus cuniculus]
Variants: isolation of mutant enzyme hCE1m6, which is 70fold more efficient in cleavage of the antitumor prodrug irinotecan-7-ethyl-10-[4-(1-piperidino)-1-piperidino]carbonyloxycamptothecin, i.e. CPT-11, than wild-type [Oryctolagus cuniculus]; isolation of mutant enzyme hCE1m6, which is 70fold more efficient in cleavage of the antitumor prodrug irinotecan-7-ethyl-10-[4-(1-piperidino)-1-piperidino]carbonyloxycamptothecin, i.e. CPT-11, than wild-type. Comparison with rabbit enzyme [Homo sapiens]
Application: medicine (isolation of mutant enzyme hCE1m6, which is 70fold more efficient in cleavage of the antitumor prodrug irinotecan-7-ethyl-10-[4-(1-piperidino)-1-piperidino]carbonyloxycamptothecin, i.e. CPT-11, than wild-type. Adenoviral-mediated delivery of mutant enzyme with human tumor cells results in up to 670fold reduction in the IC50 value for CPT-11) [Homo sapiens, Oryctolagus cuniculus]

Schuette, M.; Fetzner, S. EstA from Arthrobacter nitroguajacolicus Rue61a, a thermo- and solvent-tolerant carboxylesterase related to class C beta-lactamases (2007), Curr. Microbiol., 54, 230-236.
Organisms: Paenarthrobacter nitroguajacolicus
Protein: family VIII esterase
Substrates and products: 4-nitrophenyl acetate + H2O -> 4-nitrophenol + acetate; 4-nitrophenyl butanoate + H2O -> 4-nitrophenol + butanoate; enzyme catalyzed the hydrolysis of short-chain phenylacylesters and triglycerides, and shows weak activity toward 2-hydroxy- and 2-nitroanilide; phenyl acetate + H2O -> phenol + acetate
Inhibitors (-): Cd2+; Hg2+; phenylmethylsulfonyl fluoride
KM: 0.06 mM for 4-nitrophenyl acetate (pH 8.0, 22°C); 0.38 mM for 4-nitrophenyl butanoate (pH 8.0, 22°C); 4 mM for phenyl acetate (pH 8.0, 22°C)
kcat: 550 s-1 for phenyl acetate (pH 8.0, 22°C)
Subunits: 2 * 42100, calculated, His-tagged protein
Molecular weight: 42100 Da (2 * 42100, calculated, His-tagged protein); 95000 Da (gel filtration, His-tagged protein)
pH optimum: 9.5
Temperature optimum: 50-60 °C
Thermal stability: 38 °C (19 days, 90% residual activity in phosphate buffer, pH 7.5, 78% residual activity in Tris/HCl buffer, pH 7.5); 50 °C (19 days, 53% residual activity); 60 °C (24 h, 30% residual activity)
Organic solvents: Acetone (30%, 130% residual activity); acetonitrile (30%, 120% residual activity); chloroform (5%, complete loss of activity); diethyl ether (30%, 124% residual activity); dimethyl sulfoxide (30%, 110% residual activity); dodecane (5%, complete loss of activity); Ethanol (30%, 90% residual activity); hexadecane (5%, 51% residual activity); hexane (5%, complete loss of activity); Methanol (30%, 115% residual activity); N,N-dimethylformamide (30%, 108% residual activity); octane (5%, complete loss of activity); propanol (30%, 104% residual activity); toluene (5%, complete loss of activity)
Cloning: expression in Escherichia coli, His-tag

Imai, T.; Taketani, M.; Shii, M.; Hosokawa, M.; Chiba, K. Substrate specificity of carboxylesterase isozymes and their contribution to hydrolase activity in human liver and small intestine (2006), Drug Metab. Dispos., 34, 1734-1741.
Organisms: Homo sapiens
Protein: isoforms hCE1, hCE2
Substrates and products: 4-aminobenzoic acid butyl ester + H2O -> 4-aminobenzoic acid + butanol; 4-aminobenzoic acid ethyl ester + H2O -> 4-aminobenzoic acid + ethanol; 4-aminobenzoic acid propyl ester + H2O -> 4-aminobenzoic acid + propanol; 4-nitrobenzoic acid methyl ester + H2O -> 4-nitrobenzoic acid + methanol (ratio of the rates of hydrolysis in liver to intestine 5.5); 4-nitrophenyl acetate + H2O -> 4-nitrophenol + acetate (ratio of the rates of hydrolysis in liver to intestine 2.1); acetylsalicylic acid + H2O -> salicylic acid + acetate (ratio of the rates of hydrolysis in liver to intestine 0.94); betamethasone valerate + H2O -> betamethasone + valerate (ratio of the rates of hydrolysis in liver to intestine 0.21); methyl salicylate + H2O -> salicylic acid + methanol (ratio of the rates of hydrolysis in liver to intestine 15.3); isoform hCE2 does not easily form acylated intermediates. The determining factor for the rate of hydrolysis of 4-aminobenzoic acid esters is Km for isoform hCE2, Vmax for isoform hCE1. hCE1 in addition has transesterification abilities; temocapril + H2O -> (2S)-2-[[(2S,6R)-4-(carboxymethyl)-5-oxo-2-(thiophen-2-yl)-1,4-thiazepan-6-yl]amino]-4-phenylbutanoic acid + ethanol (ratio of the rates of hydrolysis in liver to intestine 734)
KM: 0.11 mM for 4-aminobenzoic acid butyl ester (isoform hCE2, 37°C); 0.13 mM for 4-aminobenzoic acid butyl ester (isoform hCE1, 37°C); 0.322 mM for 4-aminobenzoic acid propyl ester (isoform hCE1, 37°C); 0.356 mM for 4-aminobenzoic acid ethyl ester (isoform hCE1, 37°C); 0.398 mM for 4-aminobenzoic acid propyl ester (isoform hCE2, 37°C); 1.198 mM for 4-aminobenzoic acid ethyl ester (isoform hCE2, 37°C)
Source tissue: intestine (presence of both isoforms hCE1, hCE2. Dominant isoform is hCE2); liver (presence of both isoforms hCE1, hCE2. Dominant isoform is hCE1)